Pathway: pyridoxal 5'-phosphate salvage
Organism: Saccharopolyspora erythraea (strain ATCC 11635 / DSM 40517 / JCM 4748 / NBRC 13426 / NCIMB 8594 / NRRL 2338)

Class: Cofactor metabolism

Sub-pathway: pyridoxal 5'-phosphate from pyridoxamine 5'-phosphate
Step 1 of 1: Pyridoxine/pyridoxamine 5'-phosphate oxidase, gene pdxH (SACE_0641), UniProt A4F7G2, EC 1.4.3.5
  pyridoxamine 5'-phosphate + O2 + H2O = pyridoxal 5'-phosphate + H2O2 + NH4(+) [RHEA:15817]
  pyridoxine 5'-phosphate + O2 = pyridoxal 5'-phosphate + H2O2 [RHEA:15149]
  Cofactors: FMN
  Evidence for the pathway: by sequence model

Sub-pathway: pyridoxal 5'-phosphate from pyridoxine 5'-phosphate
Step 1 of 1: Pyridoxine/pyridoxamine 5'-phosphate oxidase, gene pdxH (SACE_0641), UniProt A4F7G2, EC 1.4.3.5
  pyridoxamine 5'-phosphate + O2 + H2O = pyridoxal 5'-phosphate + H2O2 + NH4(+) [RHEA:15817]
  pyridoxine 5'-phosphate + O2 = pyridoxal 5'-phosphate + H2O2 [RHEA:15149]
  Cofactors: FMN
  Evidence for the pathway: by sequence model
